Pathway: dUMP biosynthesis
Organism: Brucella melitensis biotype 2 (strain ATCC 23457)

Class: Pyrimidine metabolism

Sub-pathway: dUMP from dCTP (dUTP route)
Step 2 of 2: Deoxyuridine 5'-triphosphate nucleotidohydrolase, gene dut (BMEA_A1728), UniProt C0REU2, EC 3.6.1.23
  dUTP + H2O = dUMP + diphosphate + H(+) [RHEA:10248]
  Cofactors: Mg(2+)
  Evidence for the pathway: by sequence model
